Text mining of the figure suggests these Homo sapiens genes: OGT, FGF4, NANOG, GATA6

Caption: Schematic Representation of FGF4 Signaling Regulated by O-GlcNAc in ESCsPhosphorylated PKCζ, the active form, activates the MEK-ERK1/2 pathway by FGF4 stimulation. Thr-410, a phosphorylation site, of PKCζ is modified by O-GlcNAc in undifferentiated ESCs, and O-GlcNAc on PKCζ inhibits the phosphorylation of PKCζ. In the undifferentiated state of ESCs, O-GlcNAc inhibits the activation of the FGF4-PKCζ-MEK-ERK1/2 pathway by inhibiting PKCζ phosphorylation. Reduction of OGT induces a reduction in the O-GlcNAc level on PKCζ, PKCζ phosphorylation is enhanced by FGF4 stimulation, MEK and ERK1/2 are phosphorylated, and consequently phosphorylated ERK1/2 inhibits the maintenance of the undifferentiated state of ESCs.
Paper: O-GlcNAc on PKCζ Inhibits the FGF4-PKCζ-MEK-ERK1/2 Pathway via Inhibition of PKCζ Phosphorylation in Mouse Embryonic Stem Cells. Taichi Miura, et al. Stem Cell Reports. 2018 Jan 9;10(1):272-286. PMC5768893, Figure 6
Pathway figure: Schematic Representation of FGF4 Signaling Regulated by O-GlcNAc in ESCsPhosphorylated PKCζ, the active form, activates the MEK-ERK1/2 pathway by FGF4 stimulation
